Organism: Pseudomonas aeruginosa UCBPP-PA14
EC: 1.2.1.8
Copies in the complex: 4

Function:
Involved in the biosynthesis of the osmoprotectant glycine betaine. Catalyzes the reversible oxidation of betaine aldehyde to the corresponding acid.

Reactions catalysed:
Glycolaldehyde + NAD + Water => Glycolic acid + NADH + 2 Hydrogen Ion
NAD + Water + (S)-lactaldehyde => NADH + 2 Hydrogen Ion + L-Lactic acid

Enzyme or complex: aldehyde dehydrogenase A, NAD-linked (NAD/NADP-dependent betaine aldehyde dehydrogenase, betB, UniProt Q02DY9)